Indinavir
KEGG compound C07051

## Properties
- Formula: C36H47N5O4
- Exact mass: 613.3628
- Mol weight: 613.79

## Pathways
- Bile secretion (map04976)
- HIV protease inhibitors (map07218)

## Classification
- Anatomical Therapeutic Chemical (ATC) classification > J ANTIINFECTIVES FOR SYSTEMIC USE > J05 ANTIVIRALS FOR SYSTEMIC USE > J05A DIRECT ACTING ANTIVIRALS > J05AE Protease inhibitors > J05AE02 Indinavir
- Drug groups > Antiviral > DG03107  Anti-HIV agent > DG01647  HIV protease inhibitor > DG00654  Indinavir
- Drug groups > Metabolizing enzyme substrate > DG01633  CYP3A/CYP3A4 substrate > DG02913  CYP3A4 substrate > DG00654  Indinavir
- Drug groups > Metabolizing enzyme inhibitor > DG02852  CYP3A/CYP3A4 inhibitor > DG01522  CYP3A4 inhibitor > DG00654  Indinavir

## Comment
- ATC code: J05AE02
- Drug group: DG00654

## Cross-references
- CAS: 150378-17-9
- PubChem: 9263
- PDB-CCD: MK1[PDBj]
- NIKKAJI: J566.361J
